EC 2.7.1.60: N-acylmannosamine kinase

Class: Transferases (EC 2.-.-.-) > Transferring phosphorus-containing groups (EC 2.7.-.-) > Phosphotransferases with an alcohol group as acceptor (EC 2.7.1.-)
Reaction catalysed:
- an N-acyl-D-mannosamine + ATP = an N-acyl-D-mannosamine 6-phosphate + ADP + H(+)
Rhea reactions: an N-acyl-D-mannosamine + ATP = an N-acyl-D-mannosamine 6-phosphate + ADP + H(+) (RHEA:23832); aldehydo-N-acetyl-D-mannosamine + ATP = aldehydo-N-acetyl-D-mannosamine 6-phosphate + ADP + H(+) (RHEA:25253)
Comments:
- Acts on the acetyl and glycolyl derivatives.
Pathways recorded on its proteins:
- Amino-sugar metabolism; N-acetylneuraminate degradation; D-fructose 6-phosphate from N-acetylneuraminate (59)
- Amino-sugar metabolism; N-acetylneuraminate degradation (5)
- Amino-sugar metabolism; N-acetylneuraminate biosynthesis (4)

Swiss-Prot proteins (66 in 62 organisms):
- Bos taurus (Bovine): NAGK (Q3SZM9)
- Brucella melitensis biotype 1 (strain ATCC 23456 / CCUG 17765 / NCTC 10094 / 16M): nanEK (Q8YBP2)
- Brucella suis biovar 1 (strain 1330): nanEK (Q8FWN5)
- Citrobacter koseri (strain ATCC BAA-895 / CDC 4225-83 / SGSC4696): nanK (A8AQB2)
- Cricetulus griseus (Chinese hamster) (Cricetulus barabensis griseus): GNE (Q7TQ49)
- Escherichia coli (strain 55989 / EAEC): nanK (B7LHT0)
- Escherichia coli (strain ATCC 8739 / DSM 1576 / NBRC 3972 / NCIMB 8545 / WDCM 00012 / Crooks): nanK (B1IQQ7)
- Escherichia coli (strain K12 / DH10B): nanK (B1XHJ5)
- Escherichia coli (strain K12 / MC4100 / BW2952): nanK (C4ZSW0)
- Escherichia coli (strain K12): nanK (P45425)
- Escherichia coli (strain SE11): nanK (B6I1U0)
- Escherichia coli (strain SMS-3-5 / SECEC): nanK (B1LGI7)
- Escherichia coli O127:H6 (strain E2348/69 / EPEC): nanK (B7UJV5)
- Escherichia coli O139:H28 (strain E24377A / ETEC): nanK (A7ZSB5)
- Escherichia coli O157:H7: nanK (Q8X9H0)
- Escherichia coli O157:H7 (strain EC4115 / EHEC): nanK (B5YSU9)
- Escherichia coli O1:K1 / APEC: nanK (A1AGB6)
- Escherichia coli O45:K1 (strain S88 / ExPEC): nanK (B7MBY4)
- Escherichia coli O6:H1 (strain CFT073 / ATCC 700928 / UPEC): nanK1 (Q8FD60), nanK2 (Q8FDU8)
- Escherichia coli O6:K15:H31 (strain 536 / UPEC): nanK (Q0TCP4)
- Escherichia coli O7:K1 (strain IAI39 / ExPEC): nanK (B7NKT3)
- Escherichia coli O9:H4 (strain HS): nanK (A8A532)
- Escherichia fergusonii (strain ATCC 35469 / DSM 13698 / CCUG 18766 / IAM 14443 / JCM 21226 / LMG 7866 / NBRC 102419 / NCTC 12128 / CDC 0568-73): nanK (B7LRJ0)
- Haemophilus influenzae (strain 86-028NP): nanK (Q4QP43)
- Haemophilus influenzae (strain ATCC 51907 / DSM 11121 / KW20 / Rd): nanK (P44541)
- Haemophilus influenzae (strain PittEE): nanK (A5UB07)
- Haemophilus influenzae (strain PittGG): nanK (A5UFU9)
- Homo sapiens (Human): GNE (Q9Y223), NAGK (Q9UJ70)
- Mesocricetus auratus (Golden hamster): NAGK (P86200)
- Mus musculus (Mouse): Gne (Q91WG8), Nagk (Q9QZ08)
- Pasteurella multocida (strain Pm70): nanK (Q9CKB3)
- Rattus norvegicus (Rat): Gne (O35826), Nagk (P81799)
- Salmonella agona (strain SL483): nanK (B5F7J6)
- Salmonella arizonae (strain ATCC BAA-731 / CDC346-86 / RSK2980): nanK (A9MNY9)
- Salmonella dublin (strain CT_02021853): nanK (B5FIR5)
- Salmonella enteritidis PT4 (strain P125109): nanK (B5R0K9)
- Salmonella gallinarum (strain 287/91 / NCTC 13346): nanK (B5RET4)
- Salmonella heidelberg (strain SL476): nanK (B4TJR0)
- Salmonella newport (strain SL254): nanK (B4T747)
- Salmonella paratyphi A (strain AKU_12601): nanK (B5BGP2)
- Salmonella paratyphi A (strain ATCC 9150 / SARB42): nanK (Q5PLF2)
- Salmonella paratyphi B (strain ATCC BAA-1250 / SPB7): nanK (A9N830)
- Salmonella schwarzengrund (strain CVM19633): nanK (B4TWI7)
- Salmonella typhi: nanK (Q8Z3F1)
- Salmonella typhimurium (strain LT2 / SGSC1412 / ATCC 700720): nanK (Q8ZLQ8)
- Shigella boydii serotype 18 (strain CDC 3083-94 / BS512): nanK (B2U1W2)
- Shigella flexneri: nanK (P59437)
- Shigella flexneri serotype 5b (strain 8401): nanK (Q0T068)
- Vibrio cholerae serotype O1 (strain ATCC 39315 / El Tor Inaba N16961): nanK (Q9KR61)
- Vibrio cholerae serotype O1 (strain ATCC 39541 / Classical Ogawa 395 / O395): nanK (A5F7C0)
- Vibrio cholerae serotype O1 (strain M66-2): nanK (C3LNA1)
- Vibrio vulnificus (strain CMCP6): nanK (Q8D612)
- Vibrio vulnificus (strain YJ016): nanK (Q7MD31)
- Yersinia pestis: nanK (Q8ZCG9)
- Yersinia pestis (strain Pestoides F): nanK (A4TMJ3)
- Yersinia pestis bv. Antiqua (strain Angola): nanK (A9QZJ5)
- Yersinia pestis bv. Antiqua (strain Antiqua): nanK (Q1C5U9)
- Yersinia pestis bv. Antiqua (strain Nepal516): nanK (Q1CJY6)
- Yersinia pseudotuberculosis serotype I (strain IP32953): nanK (Q668J9)
- Yersinia pseudotuberculosis serotype IB (strain PB1/+): nanK (B2K945)
- Yersinia pseudotuberculosis serotype O:1b (strain IP 31758): nanK (A7FG96)
- Yersinia pseudotuberculosis serotype O:3 (strain YPIII): nanK (B1JFW2)
